PNPLA8 (Homo sapiens): relations recorded in HumanCyc
Pathway Commons derived these pairs by rule from the database's reactions. Any PMIDs belong to those reactions, and may not test the pair.

PNPLA8 catalyses a step that follows the step catalysed by CEPT1 [PMID 1904318, 2925608, 2925633, 8083230, 9417066, 9705332 and 18 more]; CHPT1; LCAT; LPCAT1 [PMID 1904318, 2925608, 8083230, 9417066, 9705332, 10085124 and 18 more]; LPCAT2 [PMID 1904318, 2925608, 8083230, 9417066, 9705332, 10085124 and 18 more]; LPCAT3 [PMID 1904318, 2925608, 2925633, 8083230, 9417066, 9705332 and 23 more]; LPCAT4 [PMID 1904318, 2925608, 2925633, 8083230, 9417066, 9705332 and 23 more].
PNPLA8 catalyses a step that precedes the step catalysed by CLC; LGALS13; LPCAT1 [PMID 1904318, 2925608, 8083230, 9417066, 9705332, 10085124 and 18 more]; LPCAT2 [PMID 1904318, 2925608, 8083230, 9417066, 9705332, 10085124 and 18 more]; LPCAT3 [PMID 1904318, 2925608, 2925633, 8083230, 9417066, 9705332 and 23 more]; LPCAT4 [PMID 1904318, 2925608, 2925633, 8083230, 9417066, 9705332 and 23 more]; LYPLA1; LYPLA2; PLA2G15; PNPLA6.
PNPLA8 controls consumption of 1-O-acyl-sn-glycero-3-phosphocholine(1+).
PNPLA8 controls production of carboxylic acid anion; choline alfoscerate.